D-tagatose 6-phosphate degradation in Streptococcus uberis (strain ATCC BAA-854 / 0140J)

Class: Carbohydrate metabolism

Sub-pathway: D-glyceraldehyde 3-phosphate and glycerone phosphate from D-tagatose 6-phosphate
Step 1 of 2: Tagatose-6-phosphate kinase, gene lacC (SUB0795), UniProt B9DU93, EC 2.7.1.144
  D-tagatofuranose 6-phosphate + ATP = D-tagatofuranose 1,6-bisphosphate + ADP + H(+) [RHEA:12420]
  Evidence for the pathway: by sequence model
